MAPK
Organism: Homo sapiens
Source: kinase.com, family

Members (14):
- MAPK1, MAPK10, MAPK11, MAPK12, MAPK13, MAPK14, MAPK15, MAPK3, MAPK4, MAPK6, MAPK7, MAPK8, MAPK9, NLK